Pathway: UDP-N-acetyl-alpha-D-glucosamine biosynthesis
Organism: Xanthomonas campestris pv. campestris (strain 8004)

Class: Nucleotide-sugar biosynthesis

Sub-pathway: N-acetyl-alpha-D-glucosamine 1-phosphate from alpha-D-glucosamine 6-phosphate (route II)
Step 2 of 2: Bifunctional protein GlmU, gene glmU (XC_3674), UniProt Q4UQF8, EC 2.7.7.23, 2.3.1.157
  alpha-D-glucosamine 1-phosphate + acetyl-CoA = N-acetyl-alpha-D-glucosamine 1-phosphate + CoA + H(+) [RHEA:13725]
  N-acetyl-alpha-D-glucosamine 1-phosphate + UTP + H(+) = UDP-N-acetyl-alpha-D-glucosamine + diphosphate [RHEA:13509]
  Cofactors: Mg(2+)
  Location: Cytoplasm
  Evidence for the pathway: by sequence model

Sub-pathway: UDP-N-acetyl-alpha-D-glucosamine from N-acetyl-alpha-D-glucosamine 1-phosphate
Step 1 of 1: Bifunctional protein GlmU, gene glmU (XC_3674), UniProt Q4UQF8, EC 2.7.7.23, 2.3.1.157
  alpha-D-glucosamine 1-phosphate + acetyl-CoA = N-acetyl-alpha-D-glucosamine 1-phosphate + CoA + H(+) [RHEA:13725]
  N-acetyl-alpha-D-glucosamine 1-phosphate + UTP + H(+) = UDP-N-acetyl-alpha-D-glucosamine + diphosphate [RHEA:13509]
  Cofactors: Mg(2+)
  Location: Cytoplasm
  Function: Catalyzes the last two sequential reactions in the de novo biosynthetic pathway for UDP-N-acetylglucosamine (UDP-GlcNAc). The C-terminal domain catalyzes the transfer of acetyl group from acetyl coenzyme A to glucosamine-1-phosphate (GlcN-1-P) to produce N-acetylglucosamine-1-phosphate (GlcNAc-1-P), which is converted into UDP-GlcNAc by the transfer of uridine 5-monophosphate (from uridine 5-triphosphate), a reaction catalyzed by the N-terminal domain.
  Evidence for the pathway: by sequence model
